alloxan (Homo sapiens): relations recorded in Recon X
Pathway Commons derived these pairs by rule from the database's reactions. Any PMIDs belong to those reactions, and may not test the pair.

alloxan is produced from 7,9-dihydro-1H-purine-2,6,8(3H)-trione [PMID 10600166]; hydrogen peroxide [PMID 10600166].
alloxan is used to produce 7,9-dihydro-1H-purine-2,6,8(3H)-trione [PMID 10600166]; hydrogen peroxide [PMID 10600166].
alloxan reacts with urea [PMID 10600166].